Organism: Homo sapiens
Modification: phosphorylation

Substrates and sites (the sources may list a subunit or partner of the modifying enzyme):
- CDK1: Thr14 [Reactome, SIGNOR; PMID 10913154, 19574738]; Tyr15 [REACH, Reactome, SIGNOR, Sparser; PMID 10913154, 12007436, 19574738, 28264028, 32518522]

Enzyme: CDC25C
Protein name: M-phase inducer phosphatase 3